# RASGEF1B
Organism: Homo sapiens
Identifier: Q0VAM2
Protein name: Ras-GEF domain-containing family member 1B

Regulation collected from pathway and interaction resources:
- PLPPR1 (Phospholipid phosphatase-related protein type 1) activates RASGEF1B [SIGNOR; PMID 27058420]
- ARX (Homeobox protein ARX) represses transcription of RASGEF1B [ExTRI, NTNU.Curated; PMID 22355284]
- E2F1 (Transcription factor E2F1) induces transcription of RASGEF1B [GEREDB, PAZAR, SIGNOR, TRRUST, DoRothEA confidence A; PMID 18396012]
- FOXP3 (Forkhead box protein P3) regulates transcription of RASGEF1B [HTRIdb; PMID 20554955]

Intercellular roles and location: intracellular